7-[(3S)-(3-amino-3-methoxycarbonyl)propyl]wyosine(37) in tRNA(Phe) (cpd42194) in ModelSEED biochemistry

Formed in:
- S-Adenosyl-L-methionine + 7-[(3S)-3-amino-3-carboxypropyl]wyosine(37) in tRNA(Phe) <=> S-Adenosyl-homocysteine + 7-[(3S)-(3-amino-3-methoxycarbonyl)propyl]wyosine(37) in tRNA(Phe) (rxn50567)
Consumed in:
- CO2 + S-Adenosyl-L-methionine + 7-[(3S)-(3-amino-3-methoxycarbonyl)propyl]wyosine(37) in tRNA(Phe) <=> S-Adenosyl-homocysteine + 2 H+ + wybutosine(37) in tRNA(Phe) (rxn50611)